Pathway: glycerol degradation via glycerol kinase pathway
Organism: Roseiflexus sp. (strain RS-1)

Class: Polyol metabolism

Sub-pathway: sn-glycerol 3-phosphate from glycerol
Step 1 of 1: Glycerol kinase, gene glpK (RoseRS_1768), UniProt A5UU55, EC 2.7.1.30
  glycerol + ATP = sn-glycerol 3-phosphate + ADP + H(+) [RHEA:21644]
  Regulation: Inhibited by fructose 1,6-bisphosphate (FBP).
  Function: Key enzyme in the regulation of glycerol uptake and metabolism. Catalyzes the phosphorylation of glycerol to yield sn-glycerol 3-phosphate.
  Evidence for the pathway: by sequence model
